Relations of Homo sapiens PPP1R14D in Comparative Toxicogenomics Database, through Pathway Commons

PPP1R14D is affected by N(alpha)-methyl-L-tryptophan [PMID 31054353]; Resveratrol [PMID 23557933]; aflatoxin B1 [PMID 27153756]; benzo[a]pyrene [PMID 32234424]; bisphenol A [PMID 31601247]; paracetamol [PMID 29067470]; silicon dioxide [PMID 25895662].